MNXR113645: (6S)-6beta-hydroxy-1,4,5,6-tetrahydronicotinamide-adenine-dinucleotide-phosphate hydro-lyase (ATP-hydrolysing; NADPH-forming)

Reaction: H(+) + ADP + NADPH + phosphate = (6S)-NADPHX + ATP
Mass and charge balanced.
Compounds:
- H(+) (MNXM1; mnx:PROTON), H, charge 1, SMILES [H+]
- ADP (MNXM40333; chebi:456216), C10H12N5O10P2, charge -3, SMILES NC1=NC=NC2=C1N=CN2[C@@H]1O[C@H](COP(=O)([O-])OP(=O)([O-])[O-])[C@@H](O)[C@H]1O
- NADPH (MNXM738702; chebi:57783), C21H26N7O17P3, charge -4, SMILES NC(=O)C1=CN([C@@H]2O[C@H](COP(=O)([O-])OP(=O)([O-])OC[C@H]3O[C@@H](N4C=NC5=C4N=CN=C5N)[C@H](OP(=O)([O-])[O-])[C@@H]3O)[C@@H](O)[C@H]2O)C=CC1
- phosphate (MNXM9; chebi:43474), HO4P, charge -2, SMILES [H]OP(=O)([O-])[O-]
- (6S)-NADPHX (MNXM2897; chebi:64076), C21H28N7O18P3, charge -4, SMILES NC(=O)C1=CN([C@@H]2O[C@H](COP(=O)([O-])OP(=O)([O-])OC[C@H]3O[C@@H](N4C=NC5=C4N=CN=C5N)[C@H](OP(=O)([O-])[O-])[C@@H]3O)[C@@H](O)[C@H]2O)[C@@H](O)CC1
- ATP (MNXM3; chebi:30616), C10H12N5O13P3, charge -4, SMILES NC1=NC=NC2=C1N=CN2[C@@H]1O[C@H](COP(=O)([O-])OP(=O)([O-])OP(=O)([O-])[O-])[C@@H](O)[C@H]1O
EC numbers: 4.2.1.93 (ATP-dependent NAD(P)H-hydrate dehydratase)

The same reaction in each source database:
- KEGG R10288 ((6S)-6beta-hydroxy-1,4,5,6-tetrahydronicotinamide-adenine-dinucleotide-phosphate hydro-lyase (ATP-hydrolysing; NADPH-forming)): ATP + (6S)-6beta-Hydroxy-1,4,5,6-tetrahydronicotinamide-adenine dinucleotide phosphate <=> ADP + Orthophosphate + NADPH
- MetaCyc RXN-13139: ATP + (S)-NADPHX => NADPH + ADP + phosphate + H+
- Rhea 32231: (6S)-NADPHX + ATP = ADP + phosphate + NADPH + H(+)
- ModelSEED rxn23413 (ATP-dependent NAD(P)H-hydrate dehydratase; (6S)-6beta-hydroxy-1,4,5,6-tetrahydronicotinamide-adenine-dinucleotide-phosphate hydro-lyase (ATP-hydrolysing; NADPH-forming); RXN-13139.c): ATP + (6S)-6-beta-Hydroxy-1,4,5,6-tetrahydronicotinamide-adenine dinucleotide 2'-phosphate = NADPH + ADP + Phosphate + H+
